Type: small molecule
Organism: Homo sapiens

Targets:
1. [this small molecule] up-regulates the activity of NR3C1 by chemical activation. PMID 8282004
2. [this small molecule] up-regulates the activity of NR3C2 by chemical activation. PMID 8282004

Regulator: cortisol
Identifier: CHEBI:17650